# Intracellular
Organism: Homo sapiens
Source: Wang, location

Members (702):
ABI2, ACACA, ACTN1, ACTN3, ACTR2, ACTR3, ADAM10, ADAM17, ADCY1, ADCY10, ADCY2, ADD1, AGA, AKAP13, AKAP5, AKAP9, AKR1C2, AKT3, ALDOA, ALPI, AMPH, ANAPC1, ANK1, AOC1, AP1B1, APC, APLP1, APOBEC3G, APPL1, APPL2, APRT, ARAF, ARF1, ARFIP2, ARHGAP1, ARHGAP32, ARHGAP35, ARHGAP4, ARHGAP5, ARHGAP6, ARHGDIB, ARHGEF1, ARHGEF11, ARHGEF12, ARHGEF2, ARHGEF5, ARHGEF6, ARPC1B, ARRB1, ARRB2
ATP8A2, ATR, AVEN, AXIN1, AXIN2, BAD, BAG1, BAG2, BAG4, BAIAP2, BAK1, BCAR1, BCL10, BCL2L14, BCR, BID, BIRC2, BIRC3, BIRC5, BIRC6, BLNK, BMAL1, BMF, BOK, BRAF, BRCA1, BRCA2, BTK, BTRC, CABP1, CALM1, CALM2, CALM3, CAMK2A, CAMK2B, CAMK4, CAMKK2, CAMP, CAP1, CAPN1, CAPZB, CARD14, CASP1, CASP10, CASP2, CASP3, CASP6, CASP7, CASP8, CASP9
CAST, CAT, CAV1, CBL, CBLB, CCNB1, CCNH, CCT4, CD38, CDC25A, CDC25C, CDC34, CDC42, CDK5, CDKN1A, CDKN2A, CDKN2B, CDKN2C, CDS1, CERK, CFL1, CFL2, CHEK1, CHEK2, CHKA, CHN1, CHRD, CHUK, CIT, CLIP1, CLOCK, CLTC, CNKSR1, CRADD, CRIPT, CRK, CRKL, CRMP1, CSF2, CSF3, CSNK1A1, CSNK1D, CSNK1E, CSNK1G1, CSNK1G2, CSNK1G3, CSNK2A2, CTNNA1, CTNNBL1, CTSD
CTSK, CTTN, CUL1, CXCL8, CYCS, CYTH2, DAAM1, DAB1, DAG1, DAPK1, DAXX, DBT, DFFA, DGUOK, DHH, DIABLO, DIAPH1, DIAPH2, DLD, DLG1, DLG2, DLG3, DLG4, DLGAP1, DLK1, DNAJA3, DNAJB1, DNAJC5, DOCK1, DOK1, DPF2, DPYSL2, DSP, DST, DTX1, DUSP1, DUSP10, DUSP3, DUSP4, DUSP6, DUSP9, DVL2, DVL3, DYNLL1, DYNLL2, DYRK1A, EBP, ECSIT, EEF1A1, EIF2AK1
EIF2AK2, EIF2AK3, EIF2AK4, EIF2B1, EIF2S1, EIF2S3, EIF3A, EIF4A1, EIF4B, EIF4EBP1, EIF4G1, EIF5, EPB41, EPHA4, EPPK1, EPS8, ERBIN, ESR1, EZR, F10, F11, F13B, F3, F5, F7, F9, FADD, FAF1, FANCA, FANCC, FANCD2, FANCE, FANCF, FANCG, FAP, FBXO6, FBXW7, FER, FES, FGR, FKBP1A, FLNA, FLT3, FNTA, FOXO4, FRAT1, FRAT2, FXYD5, FYN, GAB1
GAB2, GADD45A, GAP43, GAPDH, GCC1, GCHFR, GDI1, GFAP, GIPC1, GIT1, GLMN, GNA11, GNA12, GNA13, GNA15, GNAI1, GNAI3, GNAO1, GNAQ, GNAT1, GNAZ, GNB1, GNB2, GNGT1, GNGT2, GPX1, GRAP, GRAP2, GRB10, GRB14, GRB2, GRB7, GREB1, GRK2, GSK3A, GSK3B, GSN, GSR, GUCA1A, GUCY1B1, HCK, HDAC5, HIP1, HIPK2, HOMER2, HPCA, HRK, HSPA4, HSPB1, HTT
ICOS, IKBKB, IKBKE, IKBKG, IL11, IL1A, IL3, IL6, IL9, ILK, INPP5D, INPP5J, INPPL1, IP6K2, IQGAP1, IRAK1, IRAK3, IRAK4, IRS1, IRS2, ITK, JAK1, JAK2, JAK3, KHDRBS1, KLC1, KRIT1, LAMA1, LAMB1, LAMC1, LAMTOR3, LAMTOR5, LAT, LCK, LCP1, LIMK1, LY96, LYN, MADD, MAP1A, MAP1B, MAP2, MAP2K1, MAP2K2, MAP2K3, MAP2K4, MAP2K5, MAP2K6, MAP2K7, MAP3K1
MAP3K10, MAP3K11, MAP3K12, MAP3K14, MAP3K2, MAP3K20, MAP3K3, MAP3K4, MAP3K5, MAP3K7, MAP3K8, MAP3K9, MAP4K1, MAP4K2, MAP4K3, MAP4K5, MAPK10, MAPK11, MAPK12, MAPK13, MAPK8, MAPK8IP1, MAPKAPK3, MAPKAPK5, MAPT, MARCKS, MATK, MBP, MCF2, MCL1, MDFI, MDM2, MINK1, MITF, MKNK1, MLC1, MOAP1, MOS, MRE11, MTG1, MTMR12, MYL12B, MYLK, MYO1F, MYRIP, MYT1, MZB1, NAIP, NBN, NCAPH
NCF2, NCK1, NCK2, NCS1, NEDD8, NEFH, NEFM, NF1, NF2, NFKBIA, NFKBIB, NHERF1, NKD1, NLK, NLRP1, NMT1, NOG, NOP2, NOS1, NOS3, NOX1, NRAS, NSMAF, OPRM1, PA2G4, PABPC1, PAK1, PAK2, PAK6, PARP1, PATJ, PCLO, PDCD6, PDE1A, PDE1B, PDE1C, PDE3A, PDE3B, PDE4A, PDE4B, PDE4C, PDE4D, PDE5A, PDE6A, PDE6B, PDE6G, PDK1, PDK2, PDPK1, PDZK1
PFN1, PICK1, PIK3CA, PIK3CB, PIK3CD, PIK3CG, PIK3R1, PIK3R2, PIK3R3, PIM2, PIP4K2A, PIP5K1A, PIR, PITPNA, PKIA, PKN1, PKN2, PLA2G1B, PLAA, PLAT, PLCB1, PLCE1, PLD1, PLD2, PLG, PLK1, PMP2, POFUT1, POLD3, PPA1, PPARA, PPFIA1, PPIA, PPM1A, PPM1B, PPM1F, PPP1CC, PPP1R12B, PPP1R14A, PPP1R1A, PPP1R1B, PPP1R9A, PPP1R9B, PPP2R2A, PPP2R5B, PPP2R5C, PPP5C, PRKAA1, PRKACA, PRKACB
PRKAR1A, PRKAR1B, PRKAR2A, PRKAR2B, PRKCB, PRKCE, PRKCG, PRKCI, PRKCSH, PRKCZ, PRKD1, PRKDC, PRKG2, PRMT1, PROC, PROK2, PROKR1, PROS1, PSD3, PSMA7, PSMC4, PSMD4, PSMD9, PTEN, PTK2, PTK2B, PTPA, PTPN1, PTPN11, PTPN12, PTPN5, PTPN6, PTPRA, PTPRB, PXN, PYCARD, PYGB, PYGM, RAB5A, RAC1, RAC3, RAD50, RAD51, RAF1, RALA, RALB, RALBP1, RALGDS, RANBP1, RANBP2
RANGAP1, RAP1A, RAP1B, RAP1GAP, RAP2A, RAPGEF1, RAPGEF2, RAPGEF4, RASA1, RASA4, RASGRF1, RASGRP1, RASGRP3, RBBP8, RBX1, RCHY1, RDX, REPS1, RGS16, RGS19, RGS2, RGS4, RGS6, RHEB, RHOA, RHOD, RIN1, RIPK1, RIT2, RNF14, ROCK1, ROCK2, ROS1, RPS6KA1, RPS6KA3, RPSA, RTKN, SAG, SAR1A, SDCBP, SERPINB2, SERPINC1, SERPINE1, SH2B2, SH2D3C, SH3BGRL, SH3GL3, SH3KBP1, SHANK1, SHC1
SHOC2, SIAH2, SIPA1, SIVA1, SKP1, SKP2, SLC25A18, SLC25A22, SLC9A1, SMAD1, SMAD5, SMAD6, SMAD7, SMURF1, SNTA1, SNX1, SNX2, SNX4, SNX6, SOCS1, SOCS3, SOCS5, SOCS6, SOD1, SOS1, SOS2, SPHK1, SPTAN1, SPTBN1, SPTBN2, SRI, ST13, STAP1, STAT4, STK11, STK11IP, STK24, STUB1, SYK, SYNGAP1, SYNJ2BP, TAB1, TAB2, TANK, TBK1, TEC, TERF2IP, TFF1, TFF2, TGM2
TIAM1, TICAM1, TIRAP, TLN1, TNFAIP3, TNK2, TOLLIP, TP53BP1, TP73, TPPP, TRADD, TRAF1, TRAF2, TRAF3, TRAF6, TREX1, TRIO, TSC1, TSC2, TUB, TUBB, TYK2, UBA7, UBB, UBE2D1, UBE2D2, UBE2D3, UBE2I, UBE2M, UBE3A, USP6NL, VASP, VAV1, VAV2, VAV3, VCL, VIM, VPS4B, VRK1, VSNL1, WASF1, WASF2, WASF3, XDH, XIAP, XPO1, YES1, YWHAH, YWHAQ, ZAP70
ZMYND8, ZPR1